Chloroquine (part 5 of 5)
Homo sapiens, Comparative Toxicogenomics Database, MeSH D002738

- Chloroquine promotes the reaction [cordycepin results in increased positive regulation of autophagosome assembly], in Neurons, Cell Line, Tumor (PMID 28987792)
- Chloroquine promotes the reaction [gossypetin promotes the reaction [malondialdehyde-low density lipoprotein, human results in increased positive regulation of autophagosome assembly]], in Human Umbilical Vein Endothelial Cells, Cells, Cultured (PMID 25622137)
- [Chloroquine results in decreased positive regulation of autophagosome maturation] promotes the reaction [Biological Products results in increased positive regulation of autophagosome assembly], in Mammary Glands, Human, Cell Line, Tumor (PMID 28219700)
- Chloroquine results in increased positive regulation of autophagosome assembly, in Human Umbilical Vein Endothelial Cells, Cells, Cultured (PMID 25622137)
- Chloroquine results in increased positive regulation of autophagosome assembly, in Kidney Tubules, Proximal, Cell Line (PMID 27511942)
- Chloroquine results in increased positive regulation of autophagosome assembly, in Lung, Cell Line, Tumor (PMID 37689368)
- Chloroquine results in decreased positive regulation of autophagosome maturation, in Lung, Epithelial Cells, Cell Line, Tumor (PMID 27639429)
- Chloroquine results in decreased positive regulation of autophagosome maturation, in Lung, Cell Line, Tumor (PMID 28237877)
- Chloroquine results in decreased positive regulation of autophagosome maturation, in Mammary Glands, Human, Cell Line, Tumor (PMID 28219700)
- Chloroquine results in decreased positive regulation of autophagosome maturation, in Hep G2 Cells (PMID 28275691)
- [Chloroquine results in decreased positive regulation of autophagosome maturation] promotes the reaction [Biological Products results in increased protein lipidation involved in autophagosome assembly], in Mammary Glands, Human, Cell Line, Tumor (PMID 28219700)
- EGFR gene mutant form promotes the reaction [Chloroquine results in decreased positive regulation of autophagosome maturation], in Lung, Epithelial Cells, Cell Line, Tumor (PMID 27639429)
- EGFR gene mutant form promotes the reaction [Gefitinib promotes the reaction [Chloroquine results in decreased positive regulation of autophagosome maturation]], in Lung, Epithelial Cells, Cell Line, Tumor (PMID 27639429)
- EGFR gene mutant form promotes the reaction [icotinib promotes the reaction [Chloroquine results in decreased positive regulation of autophagosome maturation]], in Lung, Epithelial Cells, Cell Line, Tumor (PMID 27639429)
- Gefitinib promotes the reaction [Chloroquine results in decreased positive regulation of autophagosome maturation], in Lung, Epithelial Cells, Cell Line, Tumor (PMID 27639429)
- icotinib promotes the reaction [Chloroquine results in decreased positive regulation of autophagosome maturation], in Lung, Epithelial Cells, Cell Line, Tumor (PMID 27639429)
- Chloroquine inhibits the reaction [cordycepin results in increased positive regulation of autophagy], in Tongue, Epithelial Cells, Cell Line, Tumor (PMID 36299321)
- Chloroquine inhibits the reaction [Dronabinol results in increased positive regulation of autophagy], in Cell Line, Tumor (PMID 25674907)
- Chloroquine promotes the reaction [hydroquinone results in increased positive regulation of autophagy], in U937 Cells (PMID 35302183)
- Chloroquine results in decreased positive regulation of autophagy, in Myeloid Progenitor Cells, Cell Line, Tumor (PMID 25293876)
- Chloroquine inhibits the reaction [Arsenic results in increased positive regulation of cell death], in Hep G2 Cells (PMID 29248574)
- Chloroquine promotes the reaction [Cisplatin results in increased positive regulation of cell death], in Neural Stem Cells, Cell Line, Tumor (PMID 30871063)
- Chloroquine results in increased positive regulation of cell death, in Mammary Glands, Human, Cell Line, Tumor (PMID 25330770)
- Chloroquine results in increased positive regulation of cell death, in Hep G2 Cells (PMID 26879310)
- Chloroquine results in decreased positive regulation of cell migration, in Lung, Tumor Cells, Cultured (PMID 27692344)
- Chloroquine inhibits the reaction [Biological Products results in decreased positive regulation of cell population proliferation], in Mammary Glands, Human, Cell Line, Tumor (PMID 28219700)
- Chloroquine inhibits the reaction [Oxygen deficiency results in increased positive regulation of cell population proliferation], in Mammary Glands, Human, Cell Line, Tumor (PMID 24273604)
- Chloroquine results in decreased positive regulation of cell population proliferation, in Lung, Tumor Cells, Cultured (PMID 27692344)
- Chloroquine promotes the reaction [lead acetate results in increased positive regulation of cholesterol import], in Hep G2 Cells (PMID 34842334)
- Chloroquine promotes the reaction [[lead acetate results in increased positive regulation of cholesterol import] which results in increased abundance of Cholesterol], in Hep G2 Cells (PMID 34842334)
- Chloroquine inhibits the reaction [[[Lipopolysaccharides results in increased positive regulation of cytokine production involved in inflammatory response] which results in increased positive regulation of tumor necrosis factor production] which results in increased secretion of TNF protein], in Leukocytes, Mononuclear (PMID 9002011)
- Chloroquine results in increased positive regulation of ERK1 and ERK2 cascade, in Lung, Epithelial Cells, Cell Line (PMID 18055026)
- [Carboplatin co-treated with Chloroquine] results in increased positive regulation of immune response, in Lung (PMID 27692344)
- Chloroquine inhibits the reaction [CpG ODN 2216 results in increased positive regulation of interferon-alpha production], in Blood, Leukocytes, Mononuclear (PMID 26682054)
- Chloroquine inhibits the reaction [gardiquimod results in increased positive regulation of interferon-alpha production], in Blood, Leukocytes, Mononuclear (PMID 26682054)
- Chloroquine inhibits the reaction [Poly I-C results in increased positive regulation of interferon-alpha production], in Blood, Leukocytes, Mononuclear (PMID 26682054)
- Chloroquine promotes the reaction [[Cysteine Proteinase Inhibitors results in decreased activity of USP8 protein] which results in increased positive regulation of intrinsic apoptotic signaling pathway], in Esophagus, Cell Line, Tumor (PMID 35022897)
- Chloroquine inhibits the reaction [bisphenol A results in increased positive regulation of lipid catabolic process], in Placenta, Chorionic Villi, Extravillous Trophoblasts, Cell Line (PMID 38103660)
- 6-hydroxy-2,5,7,8-tetramethylchroman-2-carboxylic acid inhibits the reaction [[Chloroquine co-treated with dactolisib] results in increased positive regulation of lysosomal membrane permeability], in Brain, Cell Line, Tumor, Lysosomes (PMID 23151917)
- Acetylcysteine inhibits the reaction [[Chloroquine co-treated with dactolisib] results in increased positive regulation of lysosomal membrane permeability], in Brain, Cell Line, Tumor, Lysosomes (PMID 23151917)
- bafilomycin A1 inhibits the reaction [[Chloroquine co-treated with dactolisib] results in increased positive regulation of lysosomal membrane permeability], in Brain, Cell Line, Tumor, Lysosomes (PMID 23151917)
- bafilomycin A1 inhibits the reaction [Chloroquine results in increased positive regulation of lysosomal membrane permeability], in Brain, Cell Line, Tumor, Lysosomes (PMID 23151917)
- BCL2 protein inhibits the reaction [[Chloroquine co-treated with dactolisib] results in increased positive regulation of lysosomal membrane permeability], in Brain, Cell Line, Tumor, Lysosomes (PMID 23151917)
- [Chloroquine co-treated with dactolisib] results in increased positive regulation of lysosomal membrane permeability, in Brain, Cell Line, Tumor, Lysosomes (PMID 23151917)
- Chloroquine results in increased positive regulation of lysosomal membrane permeability, in Brain, Cell Line, Tumor, Lysosomes (PMID 23151917)
- Chloroquine inhibits the reaction [hydroquinone results in increased positive regulation of mitochondrial depolarization], in U937 Cells (PMID 35302183)
- 1-Methyl-4-phenylpyridinium promotes the reaction [EVA1A protein promotes the reaction [Chloroquine results in increased positive regulation of mitophagy]], in Cell Line, Tumor (PMID 36078115)
- Chloroquine results in increased positive regulation of mitophagy, in Cell Line, Tumor (PMID 36078115)
- EVA1A protein promotes the reaction [Chloroquine results in increased positive regulation of mitophagy], in Cell Line, Tumor (PMID 36078115)
- Chloroquine results in increased positive regulation of organelle assembly, in Myeloid Progenitor Cells, Cell Line, Tumor, Cytoplasmic Vesicles (PMID 32587277)
- LAT2 protein promotes the reaction [Chloroquine results in increased positive regulation of organelle assembly], in Myeloid Progenitor Cells, Cell Line, Tumor, Cytoplasmic Vesicles (PMID 32587277)
- [Arsenic Trioxide co-treated with Chloroquine] results in increased positive regulation of protein export from nucleus, in Myeloid Progenitor Cells, Cell Line, Tumor (PMID 33070465)
- [[Arsenic Trioxide co-treated with Chloroquine] results in increased positive regulation of protein export from nucleus] which affects the localization of ABL1 protein mutant form, in Myeloid Progenitor Cells, Cell Line, Tumor (PMID 33070465)
- Chloroquine results in increased positive regulation of protein export from nucleus, in Myeloid Progenitor Cells, Cell Line, Tumor (PMID 33070465)
- [Chloroquine results in increased positive regulation of protein export from nucleus] which affects the localization of XPO1 protein, in Myeloid Progenitor Cells, Cell Line, Tumor (PMID 33070465)
- Chloroquine inhibits the reaction [Acetaldehyde results in increased positive regulation of protein localization to lysosome], in Hep G2 Cells (PMID 35595033)
- Chloroquine inhibits the reaction [[Acetaldehyde results in increased positive regulation of protein localization to lysosome] which affects the localization of FTH1 protein], in Hep G2 Cells (PMID 35595033)
- Chloroquine inhibits the reaction [Ethanol results in increased positive regulation of protein localization to lysosome], in Hep G2 Cells (PMID 35595033)
- Chloroquine inhibits the reaction [[Ethanol results in increased positive regulation of protein localization to lysosome] which affects the localization of FTH1 protein], in Hep G2 Cells (PMID 35595033)
- Chloroquine results in decreased positive regulation of protein targeting to vacuole involved in autophagy, in Astrocytes, Cell Line, Tumor (PMID 28182653)
- [Chloroquine results in decreased positive regulation of protein targeting to vacuole involved in autophagy] which affects the localization of APOD protein, in Astrocytes, Cell Line, Tumor (PMID 28182653)
- Chloroquine inhibits the reaction [Resveratrol inhibits the reaction [Palmitic Acid results in increased positive regulation of sequestering of triglyceride]], in Hep G2 Cells (PMID 25943029)
- Chloroquine promotes the reaction [Palmitic Acid results in increased positive regulation of sequestering of triglyceride], in Hep G2 Cells (PMID 25943029)
- [Carboplatin co-treated with Chloroquine] results in increased positive regulation of T cell extravasation, in Lung (PMID 27692344)
- Chloroquine results in increased positive regulation of T cell extravasation, in Lung (PMID 27692344)
- 1,3-dichloro-2-propanol inhibits the reaction [Chloroquine results in increased protein lipidation], in Hep G2 Cells (PMID 33581215)
- ANGPTL8 protein affects the reaction [Chloroquine promotes the reaction [[THRA protein co-treated with Triiodothyronine] results in increased protein lipidation]], in Hep G2 Cells (PMID 24262987)
- [bafilomycin A1 co-treated with Chloroquine] results in increased protein lipidation, in Liver, Cell Line, Tumor (PMID 21858812)
- bafilomycin A1 inhibits the reaction [[Chloroquine results in increased protein lipidation] which results in increased lipidation of MAP1LC3B protein], in HeLa Cells (PMID 23880069)
- [Chloroquine co-treated with alpha-Chlorohydrin] results in increased protein lipidation, in Hep G2 Cells (PMID 32702505)
- [Chloroquine co-treated with dactolisib] results in increased protein lipidation, in Brain, Cell Line, Tumor (PMID 23151917)
- [Chloroquine co-treated with osimertinib] results in increased protein lipidation, in A549 Cells (PMID 30145802)
- [Chloroquine co-treated with osimertinib] results in increased protein lipidation, in Lung, Cell Line, Tumor (PMID 30145802)
- Chloroquine inhibits the reaction [[venetoclax co-treated with WEHI-539 co-treated with hydroquinone] results in increased protein lipidation], in U937 Cells (PMID 35561756)
- Chloroquine promotes the reaction [allyl sulfide results in increased protein lipidation], in Hep G2 Cells (PMID 37209385)
- Chloroquine promotes the reaction [allyl sulfide results in increased protein lipidation], in Liver, Cell Line, Tumor (PMID 37209385)
- Chloroquine promotes the reaction [ANGPTL8 protein results in increased protein lipidation], in Liver, Cell Line, Tumor (PMID 24262987)
- Chloroquine promotes the reaction [Artesunate results in increased protein lipidation], in Hepatic Stellate Cells, Cell Line (PMID 30551460)
- Chloroquine promotes the reaction [[Cisplatin co-treated with Gefitinib] results in increased protein lipidation], in Lung, Cell Line, Tumor (PMID 25979647)
- Chloroquine promotes the reaction [Cisplatin results in increased protein lipidation], in Lung, Cell Line, Tumor (PMID 25979647)
- Chloroquine promotes the reaction [Cisplatin results in increased protein lipidation], in Hep G2 Cells (PMID 30550853)
- Chloroquine promotes the reaction [[[ferric ammonium citrate results in increased abundance of Iron] which results in increased protein lipidation] which results in increased lipidation of MAP1LC3B protein], in Endometrium, Stromal Cells, Cells, Cultured (PMID 34826546)
- Chloroquine promotes the reaction [fosbretabulin results in increased protein lipidation], in Bone and Bones, Cell Line, Tumor (PMID 28906492)
- Chloroquine promotes the reaction [[fosbretabulin results in increased protein lipidation] which results in increased lipidation of MAP1LC3B protein], in Bone and Bones, Cell Line, Tumor (PMID 28906492)
- Chloroquine promotes the reaction [Gefitinib results in increased protein lipidation], in Lung, Cell Line, Tumor (PMID 25979647)
- Chloroquine promotes the reaction [olaparib promotes the reaction [[[ferric ammonium citrate results in increased abundance of Iron] which results in increased protein lipidation] which results in increased lipidation of MAP1LC3B protein]], in Endometrium, Stromal Cells, Cells, Cultured (PMID 34826546)
- Chloroquine promotes the reaction [Rotenone results in increased protein lipidation], in Neurons, Cell Line, Tumor (PMID 32001317)
- Chloroquine promotes the reaction [Rotenone results in increased protein lipidation], in Neurons, Cell Line, Tumor, Mitochondria (PMID 32001317)
- Chloroquine promotes the reaction [[THRA protein co-treated with Triiodothyronine] results in increased protein lipidation], in Hep G2 Cells (PMID 24262987)
- Chloroquine results in increased protein lipidation, in Brain, Cell Line, Tumor (PMID 23151917)
- Chloroquine results in increased protein lipidation, in Lung, Cell Line, Tumor (PMID 25979647)
- Chloroquine results in increased protein lipidation, in Liver, Cell Line, Tumor (PMID 21858812)
- Chloroquine results in increased protein lipidation, in HeLa Cells (PMID 23880069)
- Chloroquine results in increased protein lipidation, in Bone and Bones, Cell Line, Tumor (PMID 28906492)
- Chloroquine results in increased protein lipidation, in Neurons, Cell Line, Tumor, Mitochondria (PMID 32001317)
- Chloroquine results in increased protein lipidation, in Neurons, Cell Line, Tumor (PMID 32001317)
- Chloroquine results in increased protein lipidation, in Hep G2 Cells (PMID 32702505, 33581215)
- Chloroquine results in increased protein lipidation, in Endometrium, Stromal Cells, Cells, Cultured (PMID 34826546)
- [Chloroquine results in increased protein lipidation] which results in increased lipidation of MAP1LC3B protein, in HeLa Cells (PMID 23880069)
- [Chloroquine results in increased protein lipidation] which results in increased lipidation of MAP1LC3B protein, in Bone and Bones, Cell Line, Tumor (PMID 28906492)
- [Chloroquine results in increased protein lipidation] which results in increased lipidation of MAP1LC3B protein, in Endometrium, Stromal Cells, Cells, Cultured (PMID 34826546)
- GAL3ST1 protein affects the reaction [[Chloroquine results in increased protein lipidation] which results in increased lipidation of MAP1LC3B protein], in HeLa Cells (PMID 23880069)
- Hydrogen Peroxide inhibits the reaction [Chloroquine promotes the reaction [[[ferric ammonium citrate results in increased abundance of Iron] which results in increased protein lipidation] which results in increased lipidation of MAP1LC3B protein]], in Endometrium, Stromal Cells, Cells, Cultured (PMID 34826546)
- NOD2 protein affects the reaction [[Chloroquine results in increased protein lipidation] which results in increased lipidation of MAP1LC3B protein], in HeLa Cells (PMID 23880069)
- olaparib promotes the reaction [Chloroquine promotes the reaction [[[ferric ammonium citrate results in increased abundance of Iron] which results in increased protein lipidation] which results in increased lipidation of MAP1LC3B protein]], in Endometrium, Stromal Cells, Cells, Cultured (PMID 34826546)
- PARP1 protein affects the reaction [Chloroquine promotes the reaction [[[ferric ammonium citrate results in increased abundance of Iron] which results in increased protein lipidation] which results in increased lipidation of MAP1LC3B protein]], in Endometrium, Stromal Cells, Cells, Cultured (PMID 34826546)
- [Sorafenib co-treated with Chloroquine] results in increased protein lipidation, in Liver, Cell Line, Tumor (PMID 21858812)
- Carboplatin promotes the reaction [Chloroquine results in decreased protein lipidation involved in autophagosome assembly], in Lung, Tumor Cells, Cultured (PMID 27692344)
- Chloroquine affects the reaction [Carboplatin affects protein lipidation involved in autophagosome assembly], in Lung, Tumor Cells, Cultured (PMID 27692344)
- Chloroquine inhibits the reaction [Cisplatin results in increased protein lipidation involved in autophagosome assembly], in Stomach, Cell Line, Tumor, Heterografts (PMID 25987058)
- Chloroquine promotes the reaction [[Cysteine Proteinase Inhibitors results in decreased activity of USP8 protein] which results in increased protein lipidation involved in autophagosome assembly], in Esophagus, Cell Line, Tumor (PMID 35022897)
- Chloroquine promotes the reaction [hydroquinone results in increased protein lipidation involved in autophagosome assembly], in Lymphoid Progenitor Cells, Cell Line (PMID 28263894)
- Chloroquine promotes the reaction [osimertinib results in increased protein lipidation involved in autophagosome assembly], in Lung, Cell Line, Tumor (PMID 28237877)
- Chloroquine results in decreased protein lipidation involved in autophagosome assembly, in Lung, Tumor Cells, Cultured (PMID 27692344)
- Chloroquine results in increased protein lipidation involved in autophagosome assembly, in Myeloid Progenitor Cells, Cell Line, Tumor (PMID 32587277)
- Chloroquine results in increased protein lipidation involved in autophagosome assembly, in Hep G2 Cells (PMID 34842334)
- Chloroquine results in increased protein lipidation involved in autophagosome assembly, in Esophagus, Cell Line, Tumor (PMID 35022897)
- Chloroquine results in increased protein lipidation involved in autophagosome assembly, in A549 Cells (PMID 35378205)
- Colistin promotes the reaction [Chloroquine results in increased protein lipidation involved in autophagosome assembly], in A549 Cells (PMID 35378205)
- [Cysteine Proteinase Inhibitors results in decreased activity of USP8 protein] promotes the reaction [Chloroquine results in increased protein lipidation involved in autophagosome assembly], in Esophagus, Cell Line, Tumor (PMID 35022897)
- Chloroquine results in increased reactive oxygen species biosynthetic process, in Brain, Cell Line, Tumor (PMID 23151917)
- [dactolisib co-treated with Chloroquine] results in increased reactive oxygen species biosynthetic process, in Brain, Cell Line, Tumor (PMID 23151917)
- Chloroquine inhibits the reaction [[bisphenol A affects reactive oxygen species metabolic process] which results in increased abundance of Reactive Oxygen Species], in Trophoblasts, Cell Line, Transformed (PMID 38326183)
- Chloroquine results in decreased receptor-mediated endocytosis, in HeLa Cells (PMID 29940786)
- Chloroquine results in decreased regulation of blood pressure, in Cardiovascular System (PMID 8453873)
- Chloroquine affects regulation of cardiac muscle cell contraction, in Pluripotent Stem Cells, Myocytes, Cardiac (PMID 25237062)
- Chloroquine inhibits the reaction [abemaciclib affects regulation of lysosomal membrane permeability], in Breast, Cell Line, Tumor (PMID 28620137)
- 6-hydroxy-2,5,7,8-tetramethylchroman-2-carboxylic acid inhibits the reaction [Chloroquine promotes the reaction [dactolisib affects regulation of mitochondrial membrane potential]], in Brain, Cell Line, Tumor (PMID 23151917)
- 6-hydroxy-2,5,7,8-tetramethylchroman-2-carboxylic acid inhibits the reaction [dactolisib promotes the reaction [Chloroquine affects regulation of mitochondrial membrane potential]], in Brain, Cell Line, Tumor (PMID 23151917)
- Acetylcysteine inhibits the reaction [Chloroquine promotes the reaction [dactolisib affects regulation of mitochondrial membrane potential]], in Brain, Cell Line, Tumor (PMID 23151917)
- Acetylcysteine inhibits the reaction [dactolisib promotes the reaction [Chloroquine affects regulation of mitochondrial membrane potential]], in Brain, Cell Line, Tumor (PMID 23151917)
- CA 074 methyl ester inhibits the reaction [Chloroquine promotes the reaction [dactolisib affects regulation of mitochondrial membrane potential]], in Brain, Cell Line, Tumor (PMID 23151917)
- CA 074 methyl ester inhibits the reaction [dactolisib promotes the reaction [Chloroquine affects regulation of mitochondrial membrane potential]], in Brain, Cell Line, Tumor (PMID 23151917)
- Chloroquine affects regulation of mitochondrial membrane potential, in Brain, Cell Line, Tumor (PMID 23151917)
- Chloroquine promotes the reaction [dactolisib affects regulation of mitochondrial membrane potential], in Brain, Cell Line, Tumor (PMID 23151917)
- dactolisib promotes the reaction [Chloroquine affects regulation of mitochondrial membrane potential], in Brain, Cell Line, Tumor (PMID 23151917)
- Arsenic Trioxide promotes the reaction [Chloroquine results in increased release of cytochrome c from mitochondria], in B-Lymphocytes, Cell Line, Tumor (PMID 30338810)
- Chloroquine results in increased release of cytochrome c from mitochondria, in B-Lymphocytes, Cell Line, Tumor (PMID 30338810)
- Chloroquine affects response to bismuth, in Kidney Tubules, Proximal, Epithelial Cells, Cell Line, Transformed (PMID 39332791)
- [Chloroquine affects response to bismuth] which results in decreased uptake of bismuth nitrate, in Kidney Tubules, Proximal, Epithelial Cells, Cell Line, Transformed (PMID 39332791)
- [Chloroquine affects response to bismuth] which results in decreased uptake of bismuth tripotassium dicitrate, in Kidney Tubules, Proximal, Epithelial Cells, Cell Line, Transformed (PMID 39332791)
- Chloroquine promotes the reaction [Vorinostat results in increased response to oxidative stress], in Myeloid Cells, Cell Line, Tumor (PMID 17495516)
- Chloroquine results in increased response to oxidative stress, in Astrocytes (PMID 17341043)
- [Chloroquine results in decreased activity of TLR7 protein] which results in decreased response to virus, in Macrophages (PMID 27385120)
- [[Chloroquine results in decreased activity of TLR7 protein] which results in decreased response to virus] which results in decreased secretion of TNF protein, in Macrophages (PMID 27385120)
- [Chloroquine results in decreased activity of TLR8 protein] which results in decreased response to virus, in Macrophages (PMID 27385120)
- [[Chloroquine results in decreased activity of TLR8 protein] which results in decreased response to virus] which results in decreased secretion of TNF protein, in Macrophages (PMID 27385120)
- Chloroquine promotes the reaction [lead acetate results in increased sequestering of triglyceride], in Hep G2 Cells (PMID 34842334)
- Chloroquine promotes the reaction [[lead acetate results in increased sequestering of triglyceride] which results in increased abundance of Triglycerides], in Hep G2 Cells (PMID 34842334)
- Chloroquine affects the reaction [Oxygen deficiency results in increased stress granule assembly], in Brain, Cell Line, Tumor (PMID 33203845)
- Chloroquine results in decreased stress granule disassembly, in Brain, Cell Line, Tumor (PMID 33203845)
- Chloroquine affects triglyceride metabolic process, in Hep G2 Cells (PMID 34516972)
- [Chloroquine affects triglyceride metabolic process] which results in increased abundance of Triglycerides, in Hep G2 Cells (PMID 34516972)
- [Chloroquine co-treated with 1,3-dichloro-2-propanol] affects triglyceride metabolic process, in Hep G2 Cells (PMID 33581215)
- [[Chloroquine co-treated with 1,3-dichloro-2-propanol] affects triglyceride metabolic process] which results in increased abundance of Triglycerides, in Hep G2 Cells (PMID 33581215)
- Chloroquine promotes the reaction [[[Cadmium Chloride results in increased abundance of Cadmium] which affects triglyceride metabolic process] which results in increased secretion of Triglycerides], in Hep G2 Cells (PMID 34516972)
- Chloroquine promotes the reaction [Oxygen deficiency results in increased vacuolar acidification], in HeLa Cells, Intracellular Space (PMID 23880069)
- Chloroquine results in increased vacuolar acidification, in HeLa Cells, Intracellular Space (PMID 23880069)
- Chloroquine inhibits the reaction [isobavachalcone results in decreased vacuole organization], in U937 Cells, Cytoplasm (PMID 30890322)
- bafilomycin A1 inhibits the reaction [Chloroquine results in increased vesicle organization], in Brain, Cell Line, Tumor (PMID 23151917)
- Chloroquine results in increased vesicle organization, in Brain, Cell Line, Tumor (PMID 23151917)
- Chloroquine results in decreased viral life cycle, in Colon, Epithelial Cells, Cell Line, Tumor (PMID 19506054)
- Chloroquine results in decreased viral life cycle, in Fibroblasts, Cells, Cultured (PMID 29772762)
- Chloroquine results in decreased viral life cycle, in Macrophages, Cells, Cultured (PMID 29772762)
- Chloroquine results in decreased viral life cycle, in Lung, Epithelial Cells, Cell Line (PMID 18055026)
- Chloroquine results in decreased viral life cycle, in Rectum, Cell Line, Tumor (PMID 2173524)
- Chloroquine results in decreased viral life cycle, in Liver, Cell Line, Tumor (PMID 31251958)
